Alkaloid biosynthesis in Aspergillus fischeri (strain ATCC 1020 / DSM 3700 / CBS 544.65 / FGSC A1164 / JCM 1740 / NRRL 181 / WB 181) (Neosartorya fischeri)

Class: Alkaloid biosynthesis

Member: O-acetyltransferase anaAT, gene anaAT, UniProt A1DN11, EC 2.3.1.-
  (2R,3S,11R)-aszonalenin + acetyl-CoA => (2R,3S,11R)-acetylaszonalenin + CoA [RHEA:73191] PMID:19001367, PMID:20165805
  Function: O-acetyltransferase; part of the gene cluster that mediates the biosynthesis of the prenylated pyrroloindoline diketopiperazine acetylaszonalenin (PubMed:19001367). The first step in the pathway is the formation of (R)-benzodiazepinedione by condensation of tryptophan and anthranilic acid catalyzed by the non-ribosomal peptide synthetase anaPS (PubMed:19001367). The prenyltransferase anaPT then converts (R)-benzodiazepinedione to aszonalenin in the presence of dimethylallyl diphosphate (DMAPP) via C3-prenylation (PubMed:19001367, PubMed:20165805). The last step in the biosynthesis of acetylaszonalenin via acetylation of aszonalenin at position N1 catalyzed by anaAT (PubMed:19001367, PubMed:20165805).
  Evidence for the pathway: experimental (PMID:19001367)
Member: Nonribosomal peptide synthetase anaPS, gene anaPS, UniProt A1DN09, EC 6.3.2.-
  anthranilate + L-tryptophan + 2 ATP => (R)-benzodiazepinedione + 2 AMP + 2 diphosphate + H(+) [RHEA:73003] PMID:20225828
  Evidence for the pathway: experimental (PMID:19001367)
Member: Indole diterpene prenyltransferase anaPT, gene anaPT, UniProt A1DN10, EC 2.5.1.-
  (R)-benzodiazepinedione + dimethylallyl diphosphate => (2R,3S,11R)-aszonalenin + diphosphate [RHEA:73187] PMID:19421461
  (S)-benzodiazepinedione + dimethylallyl diphosphate => (2R,3S,11S)-aszonalenin + diphosphate [RHEA:73723] PMID:19421461
  Function: Indole diterpene prenyltransferase; part of the gene cluster that mediates the biosynthesis of the prenylated pyrroloindoline diketopiperazine acetylaszonalenin (PubMed:19001367). The first step in the pathway is the formation of (R)-benzodiazepinedione by condensation of tryptophan and anthranilic acid catalyzed by the non-ribosomal peptide synthetase anaPS (PubMed:19001367). The prenyltransferase anaPT then converts (R)-benzodiazepinedione to aszonalenin in the presence of dimethylallyl diphosphate (DMAPP) via C3-prenylation (PubMed:19001367, PubMed:19421461, PubMed:20165805, PubMed:24014429, PubMed:26294262). The last step in the biosynthesis of acetylaszonalenin via acetylation of aszonalenin at position N1 catalyzed by anaAT (PubMed:19001367, PubMed:20165805).
  Evidence for the pathway: experimental (PMID:19001367)
Member: 6-hydroxytryprostatin B O-methyltransferase ftmD, gene ftmD, UniProt A1DA61, EC 2.1.1.293
  6-hydroxytryprostatin B + S-adenosyl-L-methionine = tryprostatin A + S-adenosyl-L-homocysteine + H(+) [RHEA:37903]
  Function: 6-hydroxytryprostatin B O-methyltransferase; part of the gene cluster that mediates the biosynthesis of fumitremorgins (FTs), indole alkaloids that carry not only intriguing chemical structures, but also interesting biological and pharmacological activities (PubMed:23109474). Within the pathway, ftmMT/ftmD catalyzes the conversion of 6-hydroxytryprostatin B to tryprostatin A (By similarity). The biosynthesis of fumitremorgin-type alkaloids begins by condensation of the two amino acids L-tryptophan and L-proline to brevianamide F, catalyzed by the non-ribosomal peptide synthetase ftmPS/ftmA. Brevianamide F is then prenylated by the prenyltransferase ftmPT1/ftmB in the presence of dimethylallyl diphosphate, resulting in the formation of tryprostatin B. The three cytochrome P450 monooxygenases, ftmP450-1/ftmC, ftmP450-2/ftmE and ftmP450-3/ftmG, are responsible for the conversion of tryprostatin B to 6-hydroxytryprostatin B, tryprostatin A to fumitremorgin C and fumitremorgin C to 12,13-dihydroxyfumitremorgin C, respectively. The methyltransferase ftmMT/ftmD then methylates 6-hydroxytryprostatin B to produce tryprostatin A. FtmPT2/ftmH catalyzes the prenylation of 12,13-dihydroxyfumitre-morgin C in the presence of dimethylallyl diphosphate, resulting in the formation of fumitremorgin B. Fumitremorgin B is further converted to verruculogen by ftmOx1/ftmF via the insertion of an endoperoxide bond between the two prenyl moieties. Finally, verruculogen is further converted to fumitremorgin A by the verruculogen prenyltransferase ftmPT3 (Probable).
  Evidence for the pathway: by similarity
